Thiofanox
KEGG compound C18652

Properties
* Formula: C9H18N2O2S
* Exact mass: 218.1089
* Mol weight: 218.32

Classification
* Pesticides > Pesticides > Insecticides > Carbamate insecticides

Cross-references
* CAS: 39196-18-4
* PubChem: 124489326
* ChEBI: 38549
